N-Nitrosopiperidine
KEGG compound C19284

Properties:
Formula: C5H10N2O
Exact mass: 114.0793
Mol weight: 114.1457

Cross-references:
CAS: 100-75-4
PubChem: 124489956
ChEBI: 76324
